MNXR173207: Cellobiose 2-epimerase

Reaction: beta-cellobiose = beta-D-glucosyl-(1->4)-beta-D-mannose
Mass and charge balanced.
Compounds:
- beta-cellobiose (MNXM726890; chebi:36217), C12H22O11, charge 0, SMILES OC[C@H]1O[C@@H](O[C@H]2[C@H](O)[C@@H](O)[C@H](O)O[C@@H]2CO)[C@H](O)[C@@H](O)[C@@H]1O
- beta-D-glucosyl-(1->4)-beta-D-mannose (MNXM738880; chebi:4174), C12H22O11, charge 0, SMILES OC[C@H]1O[C@@H](O[C@H]2[C@H](O)[C@H](O)[C@H](O)O[C@@H]2CO)[C@H](O)[C@@H](O)[C@@H]1O
EC numbers: 5.1.3.11 (cellobiose epimerase)

The same reaction in each source database:
- ModelSEED rxn15206 (Cellobiose 2-epimerase; R01445; cellobiose 2-epimerase; cellobiose epimerase): beta-Cellobiose = D-Glucosyl-D-mannose
